RHEA:59696: D-cellotetraono-1,5-lactone + H2O = D-cellotetraonate + H(+)

Participants:
- D-cellotetraono-1,5-lactone: CHEBI:143172; formula C24H40O21, charge 0; SMILES O=C1O[C@H](CO)[C@@H](O[C@@H]2O[C@H](CO)[C@@H](O[C@@H]3O[C@H](CO)[C@@H](O[C@@H]4O[C@H](CO)[C@@H](O)[C@H](O)[C@H]4O)[C@H](O)[C@H]3O)[C@H](O)[C@H]2O)[C@H](O)[C@H]1O
- H2O [water]: CHEBI:15377; formula H2O, charge 0; SMILES O
- D-cellotetraonate: CHEBI:143176; formula C24H41O22, charge -1; SMILES O=C([O-])[C@H](O)[C@@H](O)[C@H](O[C@@H]1O[C@H](CO)[C@@H](O[C@@H]2O[C@H](CO)[C@@H](O[C@@H]3O[C@H](CO)[C@@H](O)[C@H](O)[C@H]3O)[C@H](O)[C@H]2O)[C@H](O)[C@H]1O)[C@H](O)CO
- H(+) [hydron]: CHEBI:15378; formula H, charge 1; SMILES [H+]
Reaction SMILES (left to right): O=C1O[C@H](CO)[C@@H](O[C@@H]2O[C@H](CO)[C@@H](O[C@@H]3O[C@H](CO)[C@@H](O[C@@H]4O[C@H](CO)[C@@H](O)[C@H](O)[C@H]4O)[C@H](O)[C@H]3O)[C@H](O)[C@H]2O)[C@H](O)[C@H]1O.[H]O[H]>>O=C([O-])[C@H](O)[C@@H](O)[C@H](O[C@@H]1O[C@H](CO)[C@@H](O[C@@H]2O[C@H](CO)[C@@H](O[C@@H]3O[C@H](CO)[C@@H](O)[C@H](O)[C@H]3O)[C@H](O)[C@H]2O)[C@H](O)[C@H]1O)[C@H](O)CO.[H+]
Status: approved, chemically balanced.
Comment: This reaction can occur spontaneously.

Literature: PMID:16332885
